Organism: Homo sapiens

Complexes listed under this subunit:
1. [this subunit] x2 [PDB; PDB:6u3j, PDB:5rvx, PDB:5rvz, PDB:5rvw, PDB:5rw1, PDB:6sy1, PDB:5rw0, PDB:5rvy]

Subunit: DHTKD1